DSC1: pathway-derived functional interactions
Reactome functional interaction network. Organism: Homo sapiens.

- DSC1 is functionally linked, without direction, to [same complex, shared input] FLG, PERP.
- DSC1 is functionally linked, without direction, to [same complex] DSG1, DSG2, DSG3, DSG4, DSP, JUP, PKP1, PKP2, PKP3, PKP4.